CSNK2A1 mutation
KEGG variant 1457v1, Homo sapiens
Type: 
Gene: CSNK2A1  casein kinase 2 alpha 1

Variations:
- mutations; OmimVar: 115440

Networks:
- Chromosome cohesion and segregation (nt06512)
- Epigenetic regulation by Polycomb complexes (nt06523)

Diseases:
- Neurodevelopmental disorder with dysmorphic facies and skeletal anomalies (H02460)

References:
- Okur V et al. De novo mutations in CSNK2A1 are associated with neurodevelopmental abnormalities and dysmorphic features. Hum Genet 135:699-705 (2016) PMID:27048600
